Organism: Coxiella burnetii (strain CbuG_Q212) (Coxiella burnetii (strain Q212))

Sub-pathway: protoheme from protoporphyrin-IX
Step 1 of 1: Ferrochelatase, gene hemH (CbuG_1969), UniProt B6J386, EC 4.98.1.1
  heme b + 2 H(+) = protoporphyrin IX + Fe(2+) [RHEA:22584]
  Location: Cytoplasm
  Function: Catalyzes the ferrous insertion into protoporphyrin IX.
  Evidence for the pathway: by sequence model

Pathway: protoheme biosynthesis (porphyrin-containing compound metabolism) in Coxiella burnetii (strain CbuG_Q212) (Coxiella burnetii (strain Q212)).
